Pathway figure: Targeting Myeloid-Derived Suppressor Cells to Enhance the Antitumor Efficacy of Immune Checkpoint Blockade Therapy
Paper: Targeting Myeloid-Derived Suppressor Cells to Enhance the Antitumor Efficacy of Immune Checkpoint Blockade Therapy. Xueyan Li, et al. Front Immunol. 2021;12:754196. PMC8727744, F1
Possible Homo sapiens genes, matched automatically to the figure's text: ARG1, IDO1, CCL2, CDK4
Possible Mus musculus genes, matched automatically to the figure's text: Arg1, Cat2, Ido1, Fasl, Fas, Ccl2, Cdk4

Caption: MDSCs-mediated inhibition of T cell. MDSCs induce nitration of TCR-CD8 complex through hyperproduction of reactive oxygen species (ROS) and peroxynitrite (PNT) and nitrate lymphocyte-specific protein tyrosine kinase (LCK) at Tyr394 and CCL2 chemokine through reactive nitrogen species (RNS), which inhibit T cell recognition of tumor antigen, and lead to reduced interleukin 2 (IL2) production and T-cell infiltration. MDSCs deplete extracellular L-arginine (L-Arg) by expressing arginase-1(Arg-1) and cationic amino acid transporter 2 (Cat2), which block the re-expression of CD3zeta, inhibit antigen-specific T-cell proliferation, and result in cell cycle arrest through upregulation of cyclin D3 and cyclin-dependent kinase 4 (cdk4). MDSCs also limit the availability of cysteine and tryptophan by expressing the xc-transporter and IDO, respectively, which block T-cell activation. On the one hand, MDSCs trigger apoptosis of tumor-infiltrating CTLs through the Fas/Fas-ligand axis. On the other hand, MDSCs express the death receptor Fas and apoptose in response to T-cell-expressed FasL. MDSCs induce DNA damage and subsequent p53 pathway activation through an iNOS-dependent pathway, thus inducing apoptosis of CD8+ T cells.
